Therapeutic targets associated with activation of the Wnt signaling pathway
Review Article: Is Wnt Signaling an Attractive Target for the Treatment of Osteoarthritis?. Rik J. Lories, et al. Rheumatol Ther. 2020 Jun;7(2):259-270. PMC7211213, F3

Potential therapeutic targets associated with activation of the Wnt signaling pathway. Inhibition of porcupine will stop Wnt ligand secretion. Wnt receptors, Wnt co-receptors, and accessory signals such as R-spondin LGR4/5 interactions can be inhibited. The destruction complex can be stabilized to increased beta-catenin degradation. Transcription complex formation can be disturbed by chemicals

Possible Homo sapiens genes, matched automatically to the figure's text: LGR4, LGR5, CTNNB1, APC, TF
